EC 4.1.3.25: (S)-citramalyl-CoA lyase (BRENDA)
Reaction: (3S)-citramalyl-CoA = acetyl-CoA + pyruvate
Class: Lyases > Carbon-carbon lyases > Oxo-acid-lyases
Synonyms: More, lyase, citramalyl coenzyme A, citramalyl-CoA lyase, citramalyl coenzyme A lyase, citramalyl-thio-acyl carrier protein lyase, CCL, D-citramalyl-CoA lyase, MCL, malyl-CoA/beta-methylmalyl-CoA/citramalyl-CoA lyase, MCLC, (3S)-3-carboxy-3-hydroxypropanoyl-CoA glyoxylate-lyase, (3S)-citramalyl-CoA pyruvate-lyase, (S)-citramalyl-CoA lyase, CitE-like protein, YpCcl, CclA
KEGG pathways: C5-Branched dibasic acid metabolism; Microbial metabolism in diverse environments
MetaCyc pathways: glyoxylate assimilation; itaconate degradation

Jain, R.K. The molecular cloning of genes specifying some enzymes of the 3,5-xylenol degradative pathway (1996), Appl. Microbiol. Biotechnol., 45, 502-508.
Organisms: Pseudomonas putida, Pseudomonas putida NCIB9869
Protein: NCIB9869 [Pseudomonas putida, Pseudomonas putida NCIB9869]
Natural substrates and products: inducible enzyme [Pseudomonas putida, Pseudomonas putida NCIB9869]; involved in the pathway for degradation of 3,5-xylenol [Pseudomonas putida, Pseudomonas putida NCIB9869]
Substrates and products: (3S)-citramalyl-CoA -> acetyl-CoA + pyruvate [Pseudomonas putida, Pseudomonas putida NCIB9869]

Cooper, R.A.; Kornberg, H.L. The utilization of itaconate by Pseudomonas sp. (1964), Biochem. J., 91, 82-91.
Organisms: Pseudomonas sp., Pseudomonas sp. B2aba
Natural substrates and products: inducible enzyme [Pseudomonas sp., Pseudomonas sp. B2aba]
Substrates and products: (3S)-citramalyl-CoA -> acetyl-CoA + pyruvate [Pseudomonas sp., Pseudomonas sp. B2aba]
Metals and ions: Mg2+ (required) [Pseudomonas sp.]

Buckel, W.; Bobi, A. The enzyme complex citramalate lyase from Clostridium tetanomorphum (1976), Eur. J. Biochem., 64, 255-262.
Organisms: Clostridium tetanomorphum
Protein: EC 4.1.3.25 is the beta-subunit of EC 4.1.3.22
Subunits: MW of beta-subunit is 33000-36000 Da, EC 4.1.3.25 is the beta-subunit of the enzyme complex EC 4.1.3.22, that has the structure(alpha,beta,gamma)6, SDS-PAGE
Names used: EC 4.1.3.25 is the beta-subunit of EC 4.1.3.22

Dimroth, P.; Buckel, W.; Loyal, R.; Eggerer, H. Isolation and function of the subunits of citramalate lyase and formation of hybrids with the subunits of citrate lyase (1977), Eur. J. Biochem., 80, 469-477.
Organisms: Clostridium tetanomorphum
Protein: EC 4.1.3.25 is the beta-subunit of EC 4.1.3.22
Substrates and products: (3S)-citramalyl-thio-acylcarrier protein -> ?
Metals and ions: Mg2+ (required); Mg2+ (the isolated beta-subunit of citramalate lyase becomes saturated at 10 mM Mg2+)
Subunits: EC 4.1.3.25 is the beta-subunit of EC 4.1.3.22
Names used: EC 4.1.3.25 is the beta-subunit of EC 4.1.3.22

Dimroth, P.; Loyal, R. Structure of the prosthetic groups of citrate lyase and citramalate lyase (1977), FEBS Lett., 76, 280-283.
Organisms: Clostridium tetanomorphum
Activators (+): dehospho-CoA (EC 4.1.3.22 and EC 4.1.3.25 have a common prosthetic group, which is covalently-bound dephospho-CoA. The linkage between dephospho-CoAs and the protein occurs through ribose-5-phosphate. This is bound in phosphodiester linkage to Ser and glycosidically to the 2'- or 3'-hydroxyl group of ribose of dephospho-CoA)

Sasaki, K.; Katsuki, H. Enzymatic cleavage of (+)citramalate into pyruvate and acetyl-CoA in Bacillus sp. (1973), J. Biochem., 73, 599-608.
Organisms: Bacillus sp. (in: Bacteria)
Natural substrates and products: constitutive enzyme
Substrates and products: (3S)-citramalyl-CoA <=> acetyl-CoA + pyruvate; acetyl-CoA + pyruvate <=> (3S)-citramalyl-CoA
Metals and ions: Mg2+ (required)
Inhibitors (-): EDTA
Purification: copurification of citramate cleavage enzymes EC 4.2.3.25 and EC 4.2.1.22

Sai, T.M; Aida, K.; Uemura, T. Enzymatic formation of (-)-citramalate from acetyl coenzyme A and pyruvate in respiration-deficient Saccharomyces carlsbergensis (1968), Agric. Biol. Chem., 32, 1398-1400.
Organisms: Saccharomyces pastorianus
Protein: respiration-deficient mutant
Substrates and products: acetyl-CoA + pyruvate -> (3S)-citramalyl-CoA (product: i.e. (-)citramalyl-CoA)

Friedmann, S.; Alber, B.E.; Fuchs, G. Properties of succinyl-coenzyme A:D-citramalate coenzyme A transferase and its role in the autotrophic 3-hydroxypropionate cycle of Chloroflexus aurantiacus (2006), J. Bacteriol., 188, 6460-6468.
Organisms: Chloroflexus aurantiacus
Cloning: expressed in Escherichia coli BL21 cells
Names used: D-citramalyl-CoA lyase

Zarzycki, J.; Kerfeld, C.A. The crystal structures of the tri-functional Chloroflexus aurantiacus and bi-functional Rhodobacter sphaeroides malyl-CoA lyases and comparison with CitE-like superfamily enzymes and malate synthases (2013), BMC Struct. Biol., 13, 28.
Organisms: Chloroflexus aurantiacus, Chloroflexus aurantiacus OK-70-fl / DSM 636
Protein: mcl (S5N020) [Chloroflexus aurantiacus, Chloroflexus aurantiacus OK-70-fl / DSM 636]
Natural substrates and products: (S)-citramalyl-CoA <=> acetyl-CoA + pyruvate [Chloroflexus aurantiacus]; the enzyme also performs reactions of EC 4.1.3.24, catalyzing reversible cleavage of (S)-malyl-CoA to acetyl-CoA and glyoxylate, or reversible synthesis of (2R,3S)-2-methylmalyl-CoA from propanoyl-CoA and glyoxylate. Malyl-CoA lyase is a promiscuous carbon-carbon bond lyase that catalyzes the reversible cleavage of structurally related CoA thioesters [Chloroflexus aurantiacus]
Substrates and products: (S)-citramalyl-CoA <=> acetyl-CoA + pyruvate (the cleavage direction is preferred) [Chloroflexus aurantiacus]; the enzyme also performs reactions of EC 4.1.3.24, catalyzing reversible cleavage of (S)-malyl-CoA to acetyl-CoA and glyoxylate, or reversible synthesis of (2R,3S)-2-methylmalyl-CoA from propanoyl-CoA and glyoxylate [Chloroflexus aurantiacus]
Metals and ions: Mg2+ (required, binding structure, coordination by Glu157 and Asp184, overview) [Chloroflexus aurantiacus]
Inhibitors (-): oxalate [Chloroflexus aurantiacus]
Function: evolution (the enzyme belongs to the large superfamily of CitE-like enzymes, which includes the beta-subunit of citrate lyase (CitE), malyl-CoA thioesterases and other enzymes of unknown physiological function. The CitE-like enzyme superfamily also bears sequence and structural resemblance to the malate synthases. All of these different enzymes share highly conserved catalytic residues, although they catalyze distinctly different reactions: C-C bond formation and cleavage, thioester hydrolysis, or both (the malate synthases)) [Chloroflexus aurantiacus]; metabolism (the enzyme catalyzes three different steps in the 3-hydroxypropionate bi-cycle for autotrophic CO2 fixation, the tri-functionality of the MCLC underscores its key role for this pathway) [Chloroflexus aurantiacus]; upon ligand binding, changes in the C-terminal domains of the enzyme results in closing of the active site, with the C-terminal domain of one monomer forming a lid over and contributing side chains to the active site of the adjacent monomer, overview [Chloroflexus aurantiacus]; physiological function (the enzyme plays a crucial, multifunctional role in the 3-hydroxypropionate bi-cycle for autotrophic CO2 fixation in Chloroflexus aurantiacus) [Chloroflexus aurantiacus]
Subunits: hexamer (6 * 38400, about, sequence calculation, dimer of trimers, elaborations on the canonical beta8/alpha8 TIM barrel fold and form hexameric assemblies. The trimeric assembly itself is a prerequisite for the catalytic activity) [Chloroflexus aurantiacus]
Molecular weight: 38400 Da (6 * 38400, about, sequence calculation, dimer of trimers, elaborations on the canonical beta8/alpha8 TIM barrel fold and form hexameric assemblies. The trimeric assembly itself is a prerequisite for the catalytic activity) [Chloroflexus aurantiacus]; 228000 Da (recombinant enzyme, gel filtration) [Chloroflexus aurantiacus]
Crystal structure: purified recombinant enzyme, alone or in complex with substrate propionyl-CoA, inhibitor oxalate, and magnesium ions, pH 5.5, X-ray diffraction structure determination and analysis at 2.0 A resolution, molecular replacement modeling [Chloroflexus aurantiacus]
Cloning: phylogenetic analysis, recombinant expression in Escherichia coli [Chloroflexus aurantiacus]
Purification: recombinant enzyme from Escherichia coli [Chloroflexus aurantiacus]
Names used: (3S)-3-carboxy-3-hydroxypropanoyl-CoA glyoxylate-lyase (UniProt) [Chloroflexus aurantiacus]; (3S)-citramalyl-CoA pyruvate-lyase (UniProt) [Chloroflexus aurantiacus]; (S)-citramalyl-CoA lyase (UniProt) [Chloroflexus aurantiacus]; malyl-CoA/beta-methylmalyl-CoA/citramalyl-CoA lyase (UniProt) [Chloroflexus aurantiacus]; MCL [Chloroflexus aurantiacus]; MCLC [Chloroflexus aurantiacus]

Sasikaran, J.; Ziemski, M.; Zadora, P.K.; Fleig, A.; Berg, I.A. Bacterial itaconate degradation promotes pathogenicity (2014), Nat. Chem. Biol., 10, 371-377.
Organisms: Pseudomonas aeruginosa, Yersinia pestis, Yersinia pestis Y2384
Protein: PA0883 (Q9I562) (gene ccl or PA0883) [Pseudomonas aeruginosa]; gene ccl or Y2383 or ripC [Yersinia pestis]
Natural substrates and products: (S)-citramalyl-CoA -> acetyl-CoA + pyruvate [Yersinia pestis, Pseudomonas aeruginosa, Yersinia pestis Y2384]
Substrates and products: PaCcl is highly specific for its substrate, (S)-citramalyl-CoA. It also catalyzes stereospecifically the (R)-3-hydroxy-3-methylglutaryl-CoA lyase reaction and the (3S)-citryl-CoA lyase reaction, EC 4.1.3.34, albeit with much lower catalytic efficiency. No activity with (S)-3-hydroxy-3-methylglutaryl-CoA [Pseudomonas aeruginosa]; YpCcl does not accept other tested beta-hydroxyacyl-CoA compounds, such as 3-hydroxy-3-methylglutaryl-CoA, (3S)-malyl-CoA or beta-methylmalyl-CoA as substrates, but it catalyzes the (3S)-citryl-CoA lyase reaction, EC 4.1.3.34, albeit with lower catalytic efficiency [Yersinia pestis, Yersinia pestis Y2384]
Metals and ions: Co2+ (activates) [Pseudomonas aeruginosa]; Mg2+ (activates) [Yersinia pestis, Pseudomonas aeruginosa]; Mn2+ (activates) [Yersinia pestis, Pseudomonas aeruginosa]; activity of YpCcl is dependent on the presence of divalent cations such as Mg2+ or Mn2+ [Yersinia pestis]; the enzyme PaCcl requires divalent metal ions, such as Mg2+, Mn2+ or Co2+, for activity [Pseudomonas aeruginosa]
Function: evolution (the itaconate degradation and detoxification pathways of Yersinia and Pseudomonas, both possessing three genes for itaconate degradation, i.e. itaconate coenzyme A (CoA) transferase, itaconyl-CoA hydratase and (S)-citramalyl-CoA lyase, encoded in the rip operon, are the result of convergent evolution) [Yersinia pestis, Pseudomonas aeruginosa]; metabolism (the enzyme catalyzes the last step of the itaconate degradation pathway) [Yersinia pestis, Pseudomonas aeruginosa]; physiological function (the enzyme is crucial for survival of the pathogen in host macrophages) [Yersinia pestis, Pseudomonas aeruginosa]
Cloning: gene ccl or PA0883 , genetic structure, the enzyme is encoded in a six-gene operon [Pseudomonas aeruginosa]; gene ccl or Y2383 or ripC, genetic structure, the enzyme is encoded in a three-gene operon, in vitro reconstitution of itaconate degradation pathway with the heterologously produced and purified enzymes from Yersinia pestis [Yersinia pestis]
Names used: CCL [Yersinia pestis, Pseudomonas aeruginosa]; CitE-like protein [Yersinia pestis, Pseudomonas aeruginosa]; YpCcl [Yersinia pestis]

Kronen, M.; Sasikaran, J.; Berg, I.A. Mesaconase activity of class I fumarase contributes to mesaconate utilization by Burkholderia xenovorans (2015), Appl. Environ. Microbiol., 81, 5632-5638 .
Organisms: Paraburkholderia xenovorans, Paraburkholderia xenovorans DSMZ 17367 / LB400
Natural substrates and products: (3S)-citramalyl-CoA -> acetyl-CoA + pyruvate [Paraburkholderia xenovorans, Paraburkholderia xenovorans DSMZ 17367 / LB400]
Function: metabolism (the enzyme is involved in the degradation of itaconate) [Paraburkholderia xenovorans]
Expression: down-regulated (substantially downregulated in acetate-grown cells) [Paraburkholderia xenovorans]; up-regulated (high activities of itaconyl-CoA hydratase in cell extracts of itaconate-grown Paraburkholderia xenovorans) [Paraburkholderia xenovorans]
Source tissue: culture condition:itaconate-grown cell [Paraburkholderia xenovorans]; culture condition:mesaconate-grown cell [Paraburkholderia xenovorans]
pH optimum: 8 (assay at) [Paraburkholderia xenovorans]
Temperature optimum: 30 °C (assay) [Paraburkholderia xenovorans]
Names used: (3S)-citramalyl-CoA pyruvate-lyase [Paraburkholderia xenovorans]; CCL [Paraburkholderia xenovorans]

Chen, M.; Huang, X.; Zhong, C.; Li, J.; Lu, X. Identification of an itaconic acid degrading pathway in itaconic acid producing Aspergillus terreus (2016), Appl. Microbiol. Biotechnol., 100, 7541-7548 .
Organisms: Aspergillus terreus, Aspergillus terreus LYT10
Protein: A0A172MLA1 [Aspergillus terreus, Aspergillus terreus LYT10]
Natural substrates and products: (3S)-citramalyl-CoA -> acetyl-CoA + pyruvate [Aspergillus terreus, Aspergillus terreus LYT10]; citramalyl-CoA -> acetyl-CoA + pyruvate [Aspergillus terreus, Aspergillus terreus LYT10]
Function: metabolism (the enzyme is involved in the catabolic pathway of itaconic acid) [Aspergillus terreus]; metabolism (the enzyme is involved in the itaconic acid degrading pathway in itaconic acid producing Aspergillus terreus) [Aspergillus terreus]
Expression: up-regulated (upregulated at both transcription and protein levels When 40 g/l of exogenous itaconic acid is added into the medium at the beginning of fermentation) [Aspergillus terreus]
Cloning: expressed in Escherichia coli BL21(DE3) cells [Aspergillus terreus]; expression in Escherichia coli BL21 (DE3) [Aspergillus terreus]
Purification: nickel chelating resin column chromatography [Aspergillus terreus]
Names used: CclA [Aspergillus terreus]; citramalyl-CoA lyase [Aspergillus terreus]